Organism: Bos taurus
Type: enzyme
EC: 3.4.18.1
General function: Involved in cysteine-type endopeptidase activity
Specific function: Exhibits carboxy-monopeptidase as well as carboxy-dipeptidase activity.

Associated metabolites
L-Proline

Protein: Cathepsin Z (gene CTSZ, UniProt P05689, BMDBP01254)